PDHA2 (Homo sapiens): relations recorded in Recon X
The pairs below are inferred automatically from reactions and complexes. Any citations are for those, not for the pair itself.

PDHA2 catalyses a step that follows the step catalysed by ACAA2 [PMID 3174635, 4721607, 7649996, 7775433, 7923814, 8241273 and 13 more]; ACAT1 [PMID 676035, 3174635, 9045657, 12372595, 16049940, 16436377 and 2 more]; ACOT2 [PMID 3174635, 9045657, 9153233, 10092594, 10578051, 10817395 and 14 more]; ACOT7 [PMID 9153233, 10092594, 10578051, 10817395, 10944470, 11013297 and 6 more]; ACSL1 [PMID 9784915, 10479480, 10675551, 11707336, 12372595, 16436377]; ACSL3 [PMID 9784915, 10479480, 10675551, 11707336, 12372595, 16436377]; ACSL4 [PMID 9784915, 10479480, 10675551, 11707336, 12372595, 16436377]; ACSL5 [PMID 9784915, 10479480, 10675551, 11707336, 12372595, 16436377]; ADH1A [PMID 12372595, 16436377]; ADH1B [PMID 12372595, 16436377]; ADH1C [PMID 12372595, 16436377]; ADH4 [PMID 12372595, 16436377]; ADH5 [PMID 12372595, 16436377]; ADH6 [PMID 12372595, 16436377]; ADH7 [PMID 12372595, 16436377]; AGXT2 [PMID 2158891, 9038835, 9783918, 12372595, 12651851, 15240345 and 3 more]; ALAS1 [PMID 1939222, 2263504, 3174635, 9045657, 12372595, 16049940 and 2 more]; ALAS2 [PMID 1939222, 2263504, 3174635, 9045657, 12372595, 16049940 and 2 more]; ALDH4A1 [PMID 454616, 2088925, 12372595, 15663181, 16436377]; BCKDHB [PMID 2699399, 7317032, 9665099, 12372595, 16436377]; CPT2 [PMID 12372595, 16436377]; CRAT [PMID 3759988, 11257506, 12372595, 16436377]; CS [PMID 3174635, 6824331, 9045657, 9792662, 9809442, 9933076 and 7 more]; ECHS1 [PMID 8188708, 11580916, 12372595, 16436377]; ENPP1 [PMID 1121274, 1679347, 3194209, 6378901, 8241273, 12372595 and 1 more].
PDHA2 catalyses a step that follows the step catalysed by ENTPD1 [PMID 7592562, 11923312, 11994049, 12372595, 13163064, 15893380 and 1 more]; ENTPD3 [PMID 7592562, 11923312, 11994049, 12372595, 13163064, 15893380 and 1 more]; ENTPD8 [PMID 7592562, 11923312, 11994049, 12372595, 13163064, 15893380 and 1 more]; ETNPPL [PMID 9038835, 9783918, 12372595, 15240345, 16436377]; GCAT [PMID 2263504, 10712613, 12372595, 16436377]; GLYAT [PMID 657530, 931988, 3174635, 3705620, 3707752, 7802672 and 7 more]; HADHB [PMID 3174635, 7649996, 7775433, 7923814, 9045657, 9469587 and 12 more]; HMGCS2 [PMID 3174635, 7893153, 9045657, 11479731, 12372595, 16049940 and 1 more]; LDHA [PMID 9927705, 12372595, 15987839, 16436377]; MCAT [PMID 3174635, 9045657, 12372595, 12882974, 16049940, 16436377]; MCCC1 [PMID 7059658, 12372595, 16436377]; MCCC2 [PMID 7059658, 12372595, 16436377]; ME1 [PMID 1993674, 12372595, 16436377]; ME2 [PMID 1993674, 7757881, 12121650, 12372595, 12651851, 12962632 and 6 more]; ME3 [PMID 1993674, 7818469, 12372595, 12651851, 14596586, 16436377 and 5 more]; NAGS [PMID 3174635, 7126172, 8898873, 9045657, 12372595, 12459178 and 4 more]; OGDH [PMID 3298976, 4074362, 7317032]; OGDHL [PMID 3298976, 4074362, 7317032]; PANK1 [PMID 1121274, 1679347, 3194209, 6378901, 8241273, 12372595 and 1 more]; PANK2 [PMID 1121274, 1679347, 3194209, 6378901, 8241273, 12372595 and 1 more]; PANK3 [PMID 1121274, 1679347, 3194209, 6378901, 8241273, 12372595 and 1 more]; PANK4 [PMID 1121274, 1679347, 3194209, 6378901, 8241273, 12372595 and 1 more]; PCBD1 [PMID 7317032, 10727395]; SCD [PMID 8076640, 9620315, 12372595, 16436377]; SCD5 [PMID 8076640, 9620315, 12372595, 16436377].
PDHA2 catalyses a step that follows the step catalysed by SCP2 [PMID 10706581, 12372595, 16436377]; SLC25A16 [PMID 3174635, 9045657, 11158296, 12372595, 14598172, 16049940 and 3 more]; SPR [PMID 1735445, 1988962, 2355017, 6361812, 7317032, 7892212 and 3 more]; SUCLA2 [PMID 3174635, 9045657, 9765290, 9765291, 10727444, 12372595 and 7 more]; SUCLG1 [PMID 3174635, 9045657, 9765290, 9765291, 10727444, 12372595 and 8 more]; SUCLG2 [PMID 3174635, 9045657, 9765290, 9765291, 10727444, 12372595 and 7 more]; TMEM91 [PMID 7317032]; TUBA8 [PMID 8188708, 11580916, 12372595, 16436377].
PDHA2 catalyses a step that precedes the step catalysed by ACAA2 [PMID 3174635, 4721607, 7649996, 7775433, 7923814, 8241273 and 13 more]; ACACB [PMID 10677481, 12372595, 16436377]; ACAT1 [PMID 676035, 3174635, 9045657, 12372595, 16049940, 16436377 and 2 more]; ADH1A [PMID 12372595, 16436377]; ADH1B [PMID 12372595, 16436377]; ADH1C [PMID 12372595, 16436377]; ADH4 [PMID 12372595, 16436377]; ADH5 [PMID 12372595, 16436377]; ADH6 [PMID 12372595, 16436377]; ADH7 [PMID 12372595, 16436377]; BCKDHB [PMID 7317032]; CRAT [PMID 3759988, 12372595, 16436377]; CS [PMID 3174635, 6824331, 9045657, 9792662, 9809442, 9933076 and 7 more]; ENPP1 [PMID 1121274, 1679347, 3194209, 6378901, 8241273, 12372595 and 1 more]; GCAT [PMID 10712613, 12372595, 16436377]; HADHB [PMID 7649996, 7775433, 7923814, 9469587, 9568246, 9819701 and 8 more]; HMGCS2 [PMID 3174635, 7893153, 9045657, 11479731, 12372595, 16049940 and 1 more]; NAGS [PMID 3174635, 7126172, 8898873, 9045657, 12372595, 12459178 and 4 more]; OGDH [PMID 3298976, 4074362, 7317032]; OGDHL [PMID 3298976, 4074362, 7317032]; PAH [PMID 7317032, 9450897, 10727395]; PANK1 [PMID 1121274, 1679347, 3194209, 6378901, 8241273, 12372595 and 1 more]; PANK2 [PMID 1121274, 1679347, 3194209, 6378901, 8241273, 12372595 and 1 more]; PANK3 [PMID 1121274, 1679347, 3194209, 6378901, 8241273, 12372595 and 1 more]; PANK4 [PMID 1121274, 1679347, 3194209, 6378901, 8241273, 12372595 and 1 more].
PDHA2 catalyses a step that precedes the step catalysed by SDS [PMID 34392, 6151837, 7696329, 11322891, 12372595, 12545200 and 2 more]; TMEM91 [PMID 7317032]; TPH1 [PMID 7317032, 10727395, 12379098]; TPH2 [PMID 7317032, 10727395, 12379098].
PDHA2 controls consumption of 5,6,7,8-tetrahydrobiopterin [PMID 7317032]; 6,7-dihydrobiopterin [PMID 7317032]; coenzyme A(4-) [PMID 3174635, 9045657, 12372595, 16049940, 16436377]; pyruvate [PMID 12372595, 12651851, 16436377, 21908116].
PDHA2 controls production of 5,6,7,8-tetrahydrobiopterin [PMID 7317032]; 6,7-dihydrobiopterin [PMID 7317032]; acetyl-CoA(4-) [PMID 3174635, 9045657, 12372595, 16049940, 16436377].
PDHA2 is in a complex with DLD [PMID 14681455, 16436377, 19081061, 19240034, 24534072, 29608861]; PDHB [PMID 14681455, 16436377, 19081061, 19240034, 24534072, 29608861]; PDHX [PMID 14681455, 16436377, 19081061, 19240034, 24534072, 29608861].